SynGO synapse annotation of Clcn3
Organism: Mus musculus
Type: Gene Ontology causal activity model
Rationale: By acidification (Fig 8 B) and glutamate uptake assays (Fig. 8 C), Stobrawa et al. show that SVs (LP2 fraction) from ClC-3 KO mice acidify at slower rates and that the glutamate uptake by the SVs is significantly reduced. This data suggests that ClC-3 mediates the Cl- conductance in the majority of the SVs. In addition VGLUT1 expression in the KO SVs is also reduced together with attenuated glutamate uptake activity of the vesicles (fig. 8C). Thus, the finding of reduced Cl- conductance in KO mice, considering the reports of other groups, can be alternatively explained by the reduction of VGLUT1 expression rather than the loss of ClC-3. Overall, additional experimental evidence for the Cl- conductance by ClC-3 is required.. Experimental description: Figure legend: Fig. 8 (B) ATP-induced acidification in LP2 fractions of WT and KO mice at different Cl- concentrations measured by acridine orange absorbance. (C) Chloride dependence of glutamate uptake in LP2 fractions of WT and KO mice.
Gene products: Clcn3

Annotated activities:
1. activity of Clcn3 [cell fractionation, knockout, patch-clamp recording, transport assay: PMID 11182090]
   part of: synaptic vesicle lumen acidification (occurs in glutamatergic synapse (part of hippocampal formation)) [PMID 11182090]